MNXR194455: reaction in the MetaNetX namespace

Reaction: S-adenosyl-L-homocysteine (MNXM1102167) + H(+) (MNXM1) + theacrine (MNXM9536) = S-adenosyl-L-methionine (MNXM1363767) + 1,3,7-trimethylurate (MNXM1368925)
Mass and charge balanced.

The same reaction in each source database:
- Rhea 65536: 1,3,7-trimethylurate + S-adenosyl-L-methionine = theacrine + S-adenosyl-L-homocysteine + H(+)
